# Congo red
KEGG compound C14078
Also called: Direct red 28; Sodium diphenyldiazo-bis-alpha-naphthylaminesulfonate

[Properties]
Formula: C32H22N6O6S2. 2Na
Exact mass: 696.0838
Mol weight: 696.67

[Cross-references]
CAS: 573-58-0
PubChem: 854315
NIKKAJI: J6.549H
